Pathway figure: Metformin’s possible interaction with linsitinib
Paper: Metformin Impairs Linsitinib Anti-Tumor Effect on Ovarian Cancer Cell Lines. Diana Luísa Almeida-Nunes, et al. Int J Mol Sci. 2024 Nov;25(22). PMC11594113, F8
Automatic matches of the figure's words to Homo sapiens gene names (unchecked): IGF1, IGF1R, KRAS, HRAS, NRAS, PIK3CA, PIK3CB, PIK3CD, PIK3CG, PIK3R3, PIK3R4, PIK3R5, PIK3R6, PIK3R1, PIK3R2, ATP8A2, APRT, MFAP1, ZHX2, ARAF, BRAF, RAF1, AKT1, AKT2, AKT3, WDTC1, MAP2K7, MAP2K1, MAP2K2, MTOR, PRKAA1, PRKAA2, PRKAB1, PRKAB2, PRKAG1, PRKAG2, PRKAG3, EPHB2, MAPK1, MAPK3

Caption: Schematic representation of metformin’s possible interaction with linsitinib. The most common pathway involves the activation of AMPK, which regulates energy metabolism by modulating complex 1 of the respiratory chain in mitochondria by changes in the AMP/ATP ratio, which inhibits Akt and mTOR. Metformin binds with IGF-1 and modulates pathways involved in tumor progression. Upon binding, metformin inhibits the PI3K/Akt/mTOR and Ras/Raf/ERK pathways, leading to reductions in cell proliferation, thereby causing tumor cell death. Metformin, through AMPK activation and mTOR inhibition, could increase glucose uptake and glycolysis and have better efficiency in low-glucose media. The arrows ↑ ↓ indicate upregulation and downregulation, respectively. The drug linsitinib blocks IGF-1R (represented by the red *), which helps to block the IGF-1 signaling pathway. ADP—adenosine diphosphate; Akt—Ak strain transforming; AMP—adenosine monophosphate; AMPK—adenosine monophosphate-activated protein kinase; ATP—adenosine triphosphate; Erk—extracellular-signal-regulated kinase; IGF-I—insulin-like growth factor 1; IGF-IR—insulin-like growth factor 1 receptor; MEK—mitogen-activated protein kinase; mTOR—mammalian target of rapamycin; PI3K—phosphatidylinositol 3-kinase; Raf—rapidly accelerated fibrosarcoma; Ras—rat sarcoma. Figure created in BioRender.com
